N-Acylated-Amino-Acids (cpd27579) in ModelSEED biochemistry

formula C3H2NO3R2, charge -1; SMILES *C(=O)NC(*)C(=O)[O-]

Synonyms: a N-acyl-amino acid; an N-acyl-L-amino acid; an N-acylated amino acid

MetaCyc N-Acylated-Amino-Acids

Formed in:
- H2O + N-Acetyl-Peptides <=> 2 H+ + N-Acylated-Amino-Acids + Peptides (rxn19054, EC 3.4.19.1)
- H2O + N-Acyl-Peptides <=> N-Terminal amino acid + N-Acylated-Amino-Acids (rxn40501, EC 3.4.19.1)
Consumed in:
- H2O + H+ + N-Acylated-Amino-Acids <=> Carboxylates + L-Amino-Acids (rxn19160, EC 3.5.1.14)